Receptor: Adora1
Organism: Mus musculus
Protein name: Adenosine receptor A1

Ligands in cell-cell communication lists:
1. Gnai2 (Guanine nucleotide-binding protein G(i) subunit alpha-2): listed by Baccin 2020, Cain 2020, LIANA mouse consensus, OmniPath ligrecextra, Skelly 2018; membrane ligand; curators' verdict: incorrect; PMID 16713569, 11369591, 34497422, 29925945
2. Gnas (Protein ALEX): listed by Baccin 2020, Cain 2020, LIANA mouse consensus, OmniPath ligrecextra, Skelly 2018; secreted ligand; curators' verdict: incorrect; PMID 10521440
3. Entpd1 (Ectonucleoside triphosphate diphosphohydrolase 1): listed by CellChatDB v2, LIANA mouse consensus, OmniPath ligrecextra; CD39 signalling; cell-cell contact; PMID 21677139
4. Ada (Adenosine deaminase): listed by CellTalkDB; PMID 8601428, 15983379
5. Adenosine: listed by MEBOCOST; metabolite receptor; PMID 28598776, 23956030, 31675497, 27747290, 28196272, 33067580
6. Adenosine monophosphate: listed by MEBOCOST; metabolite receptor; PMID 32417395
7. Ado (2-aminoethanethiol dioxygenase): listed by LIANA mouse consensus
8. Agt (Angiotensinogen): listed by NicheNet v1; predicted
9. Apln (Apelin): listed by NicheNet v1; predicted
10. Ccl19 (C-C motif chemokine 19): listed by NicheNet v1; predicted
11. Ccl20 (C-C motif chemokine 20): listed by NicheNet v1; predicted
12. Ccl21a (C-C motif chemokine 21a): listed by NicheNet v1; predicted
13. Ccl25 (C-C motif chemokine 25): listed by NicheNet v1; predicted
14. Ccl28 (C-C motif chemokine 28): listed by NicheNet v1; predicted
15. Ccl5 (C-C motif chemokine 5): listed by NicheNet v1; predicted
16. Cort (Cortistatin): listed by NicheNet v1; predicted
17. Cxcl1 (Growth-regulated alpha protein): listed by NicheNet v1; predicted
18. Cxcl10 (C-X-C motif chemokine 10): listed by NicheNet v1; predicted
19. Cxcl11 (C-X-C motif chemokine 11): listed by NicheNet v1; predicted
20. Cxcl12 (Stromal cell-derived factor 1): listed by NicheNet v1; predicted
21. Cxcl13 (C-X-C motif chemokine 13): listed by NicheNet v1; predicted
22. Cxcl16 (C-X-C motif chemokine 16): listed by NicheNet v1; predicted
23. Cxcl2 (C-X-C motif chemokine 2): listed by NicheNet v1; predicted
24. Cxcl5 (C-X-C motif chemokine 5): listed by NicheNet v1; predicted
25. Cxcl9 (C-X-C motif chemokine 9): listed by NicheNet v1; predicted
26. Gal (Galanin peptides): listed by NicheNet v1; predicted
27. Gm13306: listed by NicheNet v1; predicted
28. Hc: listed by NicheNet v1; predicted
29. Insl5 (Insulin-like peptide INSL5): listed by NicheNet v1; predicted
30. Npy (Pro-neuropeptide Y): listed by NicheNet v1; predicted
31. Pdyn (Proenkephalin-B): listed by NicheNet v1; predicted
32. Penk (Proenkephalin-A): listed by NicheNet v1; predicted
33. Pf4 (Platelet factor 4): listed by NicheNet v1; predicted
34. Pmch (Pro-MCH): listed by NicheNet v1; predicted
35. Pnoc (Prepronociceptin): listed by NicheNet v1; predicted
36. Pomc (Pro-opiomelanocortin): listed by NicheNet v1; predicted
37. Ppbp: listed by NicheNet v1; predicted
38. Ppy (Pancreatic polypeptide prohormone): listed by NicheNet v1; predicted
39. Pyy (Peptide YY): listed by NicheNet v1; predicted
40. Rln3 (Relaxin-3): listed by NicheNet v1; predicted
41. Saa1 (Serum amyloid A-1 protein): listed by NicheNet v1; predicted
42. Slc29a1+Nt5e: listed by CellChatDB v2; Adenosine signalling; non-protein signaling; PMID 32514148
43. Slc29a2+Nt5e: listed by CellChatDB v2; Adenosine signalling; non-protein signaling; PMID 32514149
44. Slc29a3+Nt5e: listed by CellChatDB v2; Adenosine signalling; non-protein signaling; PMID 32514150
45. Slc29a4+Nt5e: listed by CellChatDB v2; Adenosine signalling; non-protein signaling; PMID 32514151
46. Sst (Somatostatin): listed by NicheNet v1; predicted
47. Xanthine: listed by MEBOCOST; metabolite receptor; PMID 31675497